A mathematical model (Mammalia)

Compartments: Spine (size 1e-15) FMA:67488, GO:0043197

Species
- CamR: initial 1.45e-09; UniProt P62158 CALM1
- CamT: initial 3e-05; UniProt P62158 CALM1
- Ca: initial 1e-08; CHEBI:29108
- CaMKII: initial 7e-05; UniProt Q9UQM7 CAMK2A
- PP2B: initial 0; Reactome R-HSA-140202; UniProt Q08209 PPP3CA; UniProt P16298 PPP3CB; UniProt P48454 PPP3CC
- D: initial 3e-06; UniProt Q9UD71 PPP1R1B
- PKA: initial 1.2e-08; UniProt P17612 PRKACA
- PP1a: initial 2e-06; UniProt P49593 PPM1F
- CBP_fast: symbol CBPfast; initial 8e-05; GO:0048306
- CBP_media: symbol CBPmedia; initial 8e-05; GO:0048306
- CBP_slow: symbol CBPslow; initial 2e-05; GO:0048306
- CBP_vslow: symbol CBPvslow; initial 2e-05; GO:0048306
- CBP_fast_Ca: symbol CBPfastCa; initial 0; CHEBI:29108; GO:0048306
- CBP_media_Ca: symbol CBPmediaCa; initial 0; CHEBI:29108; GO:0048306
- CBP_slow_Ca: symbol CBPslowCa; initial 0; CHEBI:29108; GO:0048306
- CBP_vslow_Ca: symbol CBPvslowCa; initial 0; CHEBI:29108; GO:0048306
- CamR_Ca1_A: initial 0; CHEBI:29108; UniProt P62158 CALM1
- CamR_Ca1_B: initial 0
- CamR_Ca1_C: initial 0
- CamR_Ca1_D: initial 0
- CamR_Ca2_AB: initial 0; CHEBI:29108; UniProt P62158 CALM1
- CamR_Ca2_AC: initial 0
- CamR_Ca2_AD: initial 0
- CamR_Ca2_BC: initial 0
- CamR_Ca2_BD: initial 0
- CamR_Ca2_CD: initial 0
- CamR_Ca3_ABC: initial 0; CHEBI:29108; UniProt P62158 CALM1
- CamR_Ca3_ABD: initial 0
- CamR_Ca3_ACD: initial 0
- CamR_Ca3_BCD: initial 0
- CamR_Ca4_ABCD: initial 0; CHEBI:29108; UniProt P62158 CALM1
- CamT_Ca1_A: initial 0; CHEBI:29108; UniProt P62158 CALM1
- CamT_Ca1_B: initial 0
- CamT_Ca1_C: initial 0
- CamT_Ca1_D: initial 0
- CamT_Ca2_AB: initial 0; CHEBI:29108; UniProt P62158 CALM1
- CamT_Ca2_AC: initial 0
- CamT_Ca2_AD: initial 0; CHEBI:29108; UniProt P62158 CALM1
- CamT_Ca2_BC: initial 0
- CamT_Ca2_BD: initial 0
- CamT_Ca2_CD: initial 0
- CamT_Ca3_ABC: initial 0; CHEBI:29108; UniProt P62158 CALM1
- CamT_Ca3_ABD: initial 0
- CamT_Ca3_ACD: initial 0
- CamT_Ca3_BCD: initial 0
- CamT_Ca4_ABCD: initial 0; CHEBI:29108; UniProt P62158 CALM1
- CamR_CaMKII: initial 0; CHEBI:29108; UniProt Q9UQM7 CAMK2A
- CamR_Ca1_A_CaMKII: initial 0; CHEBI:29108; UniProt Q9UQM7 CAMK2A; UniProt P62158 CALM1
- CamR_Ca1_B_CaMKII: initial 0; CHEBI:29108; UniProt Q9UQM7 CAMK2A; UniProt P62158 CALM1
- CamR_Ca1_C_CaMKII: initial 0
- CamR_Ca1_D_CaMKII: initial 0
- CamR_Ca2_AB_CaMKII: initial 0; CHEBI:29108; UniProt Q9UQM7 CAMK2A; UniProt P62158 CALM1
- CamR_Ca2_AC_CaMKII: initial 0
- CamR_Ca2_AD_CaMKII: initial 0
- CamR_Ca2_BC_CaMKII: initial 0
- CamR_Ca2_BD_CaMKII: initial 0
- CamR_Ca2_CD_CaMKII: initial 0
- CamR_Ca3_ABC_CaMKII: initial 0; CHEBI:29108; UniProt Q9UQM7 CAMK2A; UniProt P62158 CALM1
- CamR_Ca3_ABD_CaMKII: initial 0
- CamR_Ca3_ACD_CaMKII: initial 0
- CamR_Ca3_BCD_CaMKII: initial 0
- CamR_Ca4_ABCD_CaMKII: initial 0; CHEBI:29108; UniProt Q9UQM7 CAMK2A; UniProt P62158 CALM1
- CamR_PP2B: initial 0; UniProt P62158 CALM1; Reactome R-HSA-140202
- CamR_Ca1_A_PP2B: initial 0; CHEBI:29108; UniProt P62158 CALM1; Reactome R-HSA-140202
- CamR_Ca1_B_PP2B: initial 0
- CamR_Ca1_C_PP2B: initial 0
- CamR_Ca1_D_PP2B: initial 0
- CamR_Ca2_AB_PP2B: initial 0; CHEBI:29108; UniProt P62158 CALM1; Reactome R-HSA-140202
- CamR_Ca2_AC_PP2B: initial 0
- CamR_Ca2_AD_PP2B: initial 0
- CamR_Ca2_BC_PP2B: initial 0
- CamR_Ca2_BD_PP2B: initial 0
- CamR_Ca2_CD_PP2B: initial 0
- CamR_Ca3_ABC_PP2B: initial 0; CHEBI:29108; UniProt P62158 CALM1; Reactome R-HSA-140202
- CamR_Ca3_ABD_PP2B: initial 0
- CamR_Ca3_ACD_PP2B: initial 0
- CamR_Ca3_BCD_PP2B: initial 0
- CamR_Ca4_ABCD_PP2B: initial 0; CHEBI:29108; UniProt P62158 CALM1; Reactome R-HSA-140202
- CaMKIIp: initial 0; KEGG C00562; UniProt Q9UQM7 CAMK2A
- CamR_CaMKIIp: initial 0; KEGG C00562; UniProt Q9UQM7 CAMK2A; UniProt P62158 CALM1
- CamR_Ca1_A_CaMKIIp: initial 0; KEGG C00562; CHEBI:29108; UniProt Q9UQM7 CAMK2A; UniProt P62158 CALM1
- CamR_Ca1_B_CaMKIIp: initial 0
- CamR_Ca1_C_CaMKIIp: initial 0
- CamR_Ca1_D_CaMKIIp: initial 0
- CamR_Ca2_AB_CaMKIIp: initial 0; KEGG C00562; CHEBI:29108; UniProt Q9UQM7 CAMK2A; UniProt P62158 CALM1
- CamR_Ca2_AC_CaMKIIp: initial 0
- CamR_Ca2_AD_CaMKIIp: initial 0
- CamR_Ca2_BC_CaMKIIp: initial 0
- CamR_Ca2_BD_CaMKIIp: initial 0
- CamR_Ca2_CD_CaMKIIp: initial 0
- CamR_Ca3_ABC_CaMKIIp: initial 0
- CamR_Ca3_ABD_CaMKIIp: initial 0
- CamR_Ca3_ACD_CaMKIIp: initial 0
- CamR_Ca3_BCD_CaMKIIp: initial 0
- CamR_Ca4_ABCD_CaMKIIp: initial 0; KEGG C00562; CHEBI:29108; UniProt Q9UQM7 CAMK2A; UniProt P62158 CALM1
- Dp: initial 0; KEGG C00562; UniProt Q9UD71 PPP1R1B
- D_PKA: initial 0; UniProt P17612 PRKACA; UniProt Q9UD71 PPP1R1B
- Dp_CamR_PP2B: initial 0; KEGG C00562; UniProt Q9UD71 PPP1R1B; UniProt P62158 CALM1; Reactome R-HSA-140202
- Dp_CamR_Ca1_A_PP2B: initial 0; KEGG C00562; CHEBI:29108; UniProt Q9UD71 PPP1R1B; UniProt P62158 CALM1; Reactome R-HSA-140202
- Dp_CamR_Ca1_B_PP2B: initial 0
- Dp_CamR_Ca1_C_PP2B: initial 0
- Dp_CamR_Ca1_D_PP2B: initial 0
- Dp_CamR_Ca2_AB_PP2B: initial 0; KEGG C00562; CHEBI:29108; UniProt Q9UD71 PPP1R1B; UniProt P62158 CALM1; Reactome R-HSA-140202
- Dp_CamR_Ca2_AC_PP2B: initial 0
- Dp_CamR_Ca2_AD_PP2B: initial 0
- Dp_CamR_Ca2_BC_PP2B: initial 0
- Dp_CamR_Ca2_BD_PP2B: initial 0
- Dp_CamR_Ca2_CD_PP2B: initial 0
- Dp_CamR_Ca3_ABC_PP2B: initial 0; KEGG C00562; CHEBI:29108; UniProt Q9UD71 PPP1R1B; UniProt P62158 CALM1; Reactome R-HSA-140202
- Dp_CamR_Ca3_ABD_PP2B: initial 0
- Dp_CamR_Ca3_ACD_PP2B: initial 0
- Dp_CamR_Ca3_BCD_PP2B: initial 0
- Dp_CamR_Ca4_ABCD_PP2B: initial 0; KEGG C00562; CHEBI:29108; UniProt Q9UD71 PPP1R1B; UniProt P62158 CALM1; Reactome R-HSA-140202
- PP1a_Dp: initial 0; KEGG C00562; UniProt Q9UD71 PPP1R1B; UniProt P49593 PPM1F
- CaMKIIp_PP1a: initial 0; KEGG C00562; CHEBI:29108; UniProt Q9UQM7 CAMK2A; UniProt P49593 PPM1F
- CamR_CaMKIIp_PP1a: initial 0; KEGG C00562; UniProt Q9UQM7 CAMK2A; UniProt P62158 CALM1; UniProt P49593 PPM1F
- CamR_Ca1_A_CaMKIIp_PP1a: initial 0; KEGG C00562; CHEBI:29108; UniProt Q9UQM7 CAMK2A; UniProt P62158 CALM1; UniProt P49593 PPM1F
- CamR_Ca1_B_CaMKIIp_PP1a: initial 0
- CamR_Ca1_C_CaMKIIp_PP1a: initial 0
- CamR_Ca1_D_CaMKIIp_PP1a: initial 0
- CamR_Ca2_AB_CaMKIIp_PP1a: initial 0; KEGG C00562; CHEBI:29108; UniProt Q9UQM7 CAMK2A; UniProt P62158 CALM1; UniProt P49593 PPM1F
- CamR_Ca2_AC_CaMKIIp_PP1a: initial 0
- CamR_Ca2_AD_CaMKIIp_PP1a: initial 0
- CamR_Ca2_BC_CaMKIIp_PP1a: initial 0
- CamR_Ca2_BD_CaMKIIp_PP1a: initial 0
- CamR_Ca2_CD_CaMKIIp_PP1a: initial 0
- CamR_Ca3_ABC_CaMKIIp_PP1a: initial 0; KEGG C00562; CHEBI:29108; UniProt Q9UQM7 CAMK2A; UniProt P62158 CALM1; UniProt P49593 PPM1F
- CamR_Ca3_ABD_CaMKIIp_PP1a: initial 0
- CamR_Ca3_ACD_CaMKIIp_PP1a: initial 0
- CamR_Ca3_BCD_CaMKIIp_PP1a: initial 0
- CamR_Ca4_ABCD_CaMKIIp_PP1a: initial 0; KEGG C00562; CHEBI:29108; UniProt Q9UQM7 CAMK2A; UniProt P62158 CALM1; UniProt P49593 PPM1F
- PP2Bi: initial 6e-06; UniProt Q08209 PPP3CA; UniProt P16298 PPP3CB; UniProt P48454 PPP3CC; Reactome R-HSA-140202
- PP2Bi_Ca1: initial 0; CHEBI:29108; Reactome R-HSA-140202
- PP2Bi_Ca2: initial 0
- PP2Bi_Ca3: initial 0

Reactions
1. Ca_pump: Ca => (nothing)
   rate = Spine * Function_for_Ca_pump(Ca, km, vmax)
   with km = 1e-06, vmax = 0.004
2. Ca_leak: (nothing) => Ca
   rate = Spine * function_1(v)
   with v = 4e-05
3. Ca binding to CBPslow: CBP_slow + Ca => CBP_slow_Ca
   rate = Spine * K_CBPslow_Ca_on * CBPslow * Ca
4. Ca dissociating from CBPslow_Ca: CBP_slow_Ca => CBP_slow + Ca
   rate = Spine * K_CBPslow_Ca_off * CBPslowCa
5. Ca binding to CBPvslow: CBP_vslow + Ca => CBP_vslow_Ca
   rate = Spine * K_CBPvslow_Ca_on * CBPvslow * Ca
6. Ca dissociating from CBPvslow_Ca: CBP_vslow_Ca => CBP_vslow + Ca
   rate = Spine * K_CBPvslow_Ca_off * CBPvslowCa
7. Ca binding to CamR site A: CamR + Ca => CamR_Ca1_A
   rate = Spine * K_Cam_Ca_on * CamR * Ca
8. Ca binding to CamR site B: CamR + Ca => CamR_Ca1_B
   rate = Spine * K_Cam_Ca_on * CamR * Ca
9. Ca binding to CamR site C: CamR + Ca => CamR_Ca1_C
   rate = Spine * K_Cam_Ca_on * CamR * Ca
10. Ca binding to CamR site D : CamR + Ca => CamR_Ca1_D
   rate = Spine * K_Cam_Ca_on * CamR * Ca
11. Ca dissociating from CamR_Ca1_A site A : CamR_Ca1_A => CamR + Ca
   rate = Spine * K_CamR_Ca_A_off * CamR_Ca1_A
12. Ca dissociating from CamR_Ca1_B site B : CamR_Ca1_B => CamR + Ca
   rate = Spine * K_CamR_Ca_B_off * CamR_Ca1_B
13. Ca dissociating from CamR_Ca1_C site C : CamR_Ca1_C => CamR + Ca
   rate = Spine * K_CamR_Ca_C_off * CamR_Ca1_C
14. Ca dissociating from CamR_Ca1_D site D : CamR_Ca1_D => CamR + Ca
   rate = Spine * K_CamR_Ca_D_off * CamR_Ca1_D
15. Ca binding to CamR_Ca1_A site B : CamR_Ca1_A + Ca => CamR_Ca2_AB
   rate = Spine * K_Cam_Ca_on * CamR_Ca1_A * Ca
16. Ca binding to CamR_Ca1_A site C : CamR_Ca1_A + Ca => CamR_Ca2_AC
   rate = Spine * K_Cam_Ca_on * CamR_Ca1_A * Ca
17. Ca binding to CamR_Ca1_A site D: CamR_Ca1_A + Ca => CamR_Ca2_AD
   rate = Spine * K_Cam_Ca_on * CamR_Ca1_A * Ca
18. Ca binding to CamR_Ca1_B site A : CamR_Ca1_B + Ca => CamR_Ca2_AB
   rate = Spine * K_Cam_Ca_on * CamR_Ca1_B * Ca
19. Ca binding to CamR_Ca1_B site C : CamR_Ca1_B + Ca => CamR_Ca2_BC
   rate = Spine * K_Cam_Ca_on * CamR_Ca1_B * Ca
20. Ca binding to CamR_Ca1_B site D : CamR_Ca1_B + Ca => CamR_Ca2_BD
   rate = Spine * K_Cam_Ca_on * CamR_Ca1_B * Ca
21. Ca binding to CamR_Ca1_C site A : CamR_Ca1_C + Ca => CamR_Ca2_AC
   rate = Spine * K_Cam_Ca_on * CamR_Ca1_C * Ca
22. Ca binding to CamR_Ca1_C site B : CamR_Ca1_C + Ca => CamR_Ca2_BC
   rate = Spine * K_Cam_Ca_on * CamR_Ca1_C * Ca
23. Ca binding to CamR_Ca1_C site D : CamR_Ca1_C + Ca => CamR_Ca2_CD
   rate = Spine * K_Cam_Ca_on * CamR_Ca1_C * Ca
24. Ca binding to CamR_Ca1_D site A : CamR_Ca1_D + Ca => CamR_Ca2_AD
   rate = Spine * K_Cam_Ca_on * CamR_Ca1_D * Ca
25. Ca binding to CamR_Ca1_D site B : CamR_Ca1_D + Ca => CamR_Ca2_BD
   rate = Spine * K_Cam_Ca_on * CamR_Ca1_D * Ca
26. Ca binding to CamR_Ca1_D site C : CamR_Ca1_D + Ca => CamR_Ca2_CD
   rate = Spine * K_Cam_Ca_on * CamR_Ca1_D * Ca
27. Ca dissociating from CamR_Ca2_AB site B : CamR_Ca2_AB => CamR_Ca1_A + Ca
   rate = Spine * K_CamR_Ca_B_off * CamR_Ca2_AB
28. Ca dissociating from CamR_Ca2_AC site C : CamR_Ca2_AC => CamR_Ca1_A + Ca
   rate = Spine * K_CamR_Ca_C_off * CamR_Ca2_AC
29. Ca dissociating from CamR_Ca2_AD site D : CamR_Ca2_AD => CamR_Ca1_A + Ca
   rate = Spine * K_CamR_Ca_D_off * CamR_Ca2_AD
30. Ca dissociating from CamR_Ca2_AB site A : CamR_Ca2_AB => CamR_Ca1_B + Ca
   rate = Spine * K_CamR_Ca_A_off * CamR_Ca2_AB
31. Ca dissociating from CamR_Ca2_BC site C : CamR_Ca2_BC => CamR_Ca1_B + Ca
   rate = Spine * K_CamR_Ca_C_off * CamR_Ca2_BC
32. Ca dissociating from CamR_Ca2_BD site D : CamR_Ca2_BD => CamR_Ca1_B + Ca
   rate = Spine * K_CamR_Ca_D_off * CamR_Ca2_BD
33. Ca dissociating from CamR_Ca2_AC site A : CamR_Ca2_AC => CamR_Ca1_C + Ca
   rate = Spine * K_CamR_Ca_A_off * CamR_Ca2_AC
34. Ca dissociating from CamR_Ca2_BC site B : CamR_Ca2_BC => CamR_Ca1_C + Ca
   rate = Spine * K_CamR_Ca_B_off * CamR_Ca2_BC
35. Ca dissociating from CamR_Ca2_CD site D : CamR_Ca2_CD => CamR_Ca1_C + Ca
   rate = Spine * K_CamR_Ca_D_off * CamR_Ca2_CD
36. Ca dissociating from CamR_Ca2_AD site A : CamR_Ca2_AD => CamR_Ca1_D + Ca
   rate = Spine * K_CamR_Ca_A_off * CamR_Ca2_AD
37. Ca dissociating from CamR_Ca2_BD site B : CamR_Ca2_BD => CamR_Ca1_D + Ca
   rate = Spine * K_CamR_Ca_B_off * CamR_Ca2_BD
38. Ca dissociating from CamR_Ca2_CD site C : CamR_Ca2_CD => CamR_Ca1_D + Ca
   rate = Spine * K_CamR_Ca_C_off * CamR_Ca2_CD
39. Ca binding to CamR_Ca2_AB site C : CamR_Ca2_AB + Ca => CamR_Ca3_ABC
   rate = Spine * K_Cam_Ca_on * CamR_Ca2_AB * Ca
40. Ca binding to CamR_Ca2_AB site D : CamR_Ca2_AB + Ca => CamR_Ca3_ABD
   rate = Spine * K_Cam_Ca_on * CamR_Ca2_AB * Ca
41. Ca binding to CamR_Ca2_AC site B : CamR_Ca2_AC + Ca => CamR_Ca3_ABC
   rate = Spine * K_Cam_Ca_on * CamR_Ca2_AC * Ca
42. Ca binding to CamR_Ca2_AC site D : CamR_Ca2_AC + Ca => CamR_Ca3_ACD
   rate = Spine * K_Cam_Ca_on * CamR_Ca2_AC * Ca
43. Ca binding to CamR_Ca2_AD site B : CamR_Ca2_AD + Ca => CamR_Ca3_ABD
   rate = Spine * K_Cam_Ca_on * CamR_Ca2_AD * Ca
44. Ca binding to CamR_Ca2_AD site C : CamR_Ca2_AD + Ca => CamR_Ca3_ACD
   rate = Spine * K_Cam_Ca_on * CamR_Ca2_AD * Ca
45. Ca binding to CamR_Ca2_BC site A : CamR_Ca2_BC + Ca => CamR_Ca3_ABC
   rate = Spine * K_Cam_Ca_on * CamR_Ca2_BC * Ca
46. Ca binding to CamR_Ca2_BC site D : CamR_Ca2_BC + Ca => CamR_Ca3_BCD
   rate = Spine * K_Cam_Ca_on * CamR_Ca2_BC * Ca
47. Ca binding to CamR_Ca2_BD site A : CamR_Ca2_BD + Ca => CamR_Ca3_ABD
   rate = Spine * K_Cam_Ca_on * CamR_Ca2_BD * Ca
48. Ca binding to CamR_Ca2_BD site C : CamR_Ca2_BD + Ca => CamR_Ca3_BCD
   rate = Spine * K_Cam_Ca_on * CamR_Ca2_BD * Ca
49. Ca binding to CamR_Ca2_CD site A : CamR_Ca2_CD + Ca => CamR_Ca3_ACD
   rate = Spine * K_Cam_Ca_on * CamR_Ca2_CD * Ca
50. Ca binding to CamR_Ca2_CD site B : CamR_Ca2_CD + Ca => CamR_Ca3_BCD
   rate = Spine * K_Cam_Ca_on * CamR_Ca2_CD * Ca
51. Ca dissociating from CamR_Ca3_ABC site A : CamR_Ca3_ABC => CamR_Ca2_BC + Ca
   rate = Spine * K_CamR_Ca_A_off * CamR_Ca3_ABC
52. Ca dissociating from CamR_Ca3_ABC site B : CamR_Ca3_ABC => CamR_Ca2_AC + Ca
   rate = Spine * K_CamR_Ca_B_off * CamR_Ca3_ABC
53. Ca dissociating from CamR_Ca3_ABC site C : CamR_Ca3_ABC => CamR_Ca2_AB + Ca
   rate = Spine * K_CamR_Ca_C_off * CamR_Ca3_ABC
54. Ca dissociating from CamR_Ca3_ABD site A : CamR_Ca3_ABD => CamR_Ca2_BD + Ca
   rate = Spine * K_CamR_Ca_A_off * CamR_Ca3_ABD
55. Ca dissociating from CamR_Ca3_ABD site B : CamR_Ca3_ABD => CamR_Ca2_AD + Ca
   rate = Spine * K_CamR_Ca_B_off * CamR_Ca3_ABD
56. Ca dissociating from CamR_Ca3_ABD site D : CamR_Ca3_ABD => CamR_Ca2_AB + Ca
   rate = Spine * K_CamR_Ca_D_off * CamR_Ca3_ABD
57. Ca dissociating from CamR_Ca3_ACD site A : CamR_Ca3_ACD => CamR_Ca2_CD + Ca
   rate = Spine * K_CamR_Ca_A_off * CamR_Ca3_ACD
58. Ca dissociating from CamR_Ca3_ACD site C : CamR_Ca3_ACD => CamR_Ca2_AD + Ca
   rate = Spine * K_CamR_Ca_C_off * CamR_Ca3_ACD
59. Ca dissociating from CamR_Ca3_ACD site D : CamR_Ca3_ACD => CamR_Ca2_AC + Ca
   rate = Spine * K_CamR_Ca_D_off * CamR_Ca3_ACD
60. Ca dissociating from CamR_Ca3_BCD site B : CamR_Ca3_BCD => CamR_Ca2_CD + Ca
   rate = Spine * K_CamR_Ca_B_off * CamR_Ca3_BCD
61. Ca dissociating from CamR_Ca3_BCD site C : CamR_Ca3_BCD => CamR_Ca2_BD + Ca
   rate = Spine * K_CamR_Ca_C_off * CamR_Ca3_BCD
62. Ca dissociating from CamR_Ca3_BCD site D : CamR_Ca3_BCD => CamR_Ca2_BC + Ca
   rate = Spine * K_CamR_Ca_D_off * CamR_Ca3_BCD
63. Ca binding to CamR_Ca3_ABC site D : CamR_Ca3_ABC + Ca => CamR_Ca4_ABCD
   rate = Spine * K_Cam_Ca_on * CamR_Ca3_ABC * Ca
64. Ca binding to CamR_Ca3_ABD site C : CamR_Ca3_ABD + Ca => CamR_Ca4_ABCD
   rate = Spine * K_Cam_Ca_on * CamR_Ca3_ABD * Ca
65. Ca binding to CamR_Ca3_ACD site B : CamR_Ca3_ACD + Ca => CamR_Ca4_ABCD
   rate = Spine * K_Cam_Ca_on * CamR_Ca3_ACD * Ca
66. Ca binding to CamR_Ca3_BCD site A : CamR_Ca3_BCD + Ca => CamR_Ca4_ABCD
   rate = Spine * K_Cam_Ca_on * CamR_Ca3_BCD * Ca
67. Ca dissociating from CamR_Ca4_ABCD site D : CamR_Ca4_ABCD => CamR_Ca3_ABC + Ca
   rate = Spine * K_CamR_Ca_D_off * CamR_Ca4_ABCD
68. Ca dissociating from CamR_Ca4_ABCD site C : CamR_Ca4_ABCD => CamR_Ca3_ABD + Ca
   rate = Spine * K_CamR_Ca_C_off * CamR_Ca4_ABCD
69. Ca dissociating from CamR_Ca4_ABCD site B : CamR_Ca4_ABCD => CamR_Ca3_ACD + Ca
   rate = Spine * K_CamR_Ca_B_off * CamR_Ca4_ABCD
70. Ca dissociating from CamR_Ca4_ABCD site A : CamR_Ca4_ABCD => CamR_Ca3_BCD + Ca
   rate = Spine * K_CamR_Ca_A_off * CamR_Ca4_ABCD
71. Ca binding to camT site A : CamT + Ca => CamT_Ca1_A
   rate = Spine * K_Cam_Ca_on * CamT * Ca
72. Ca binding to camT site B : CamT + Ca => CamT_Ca1_B
   rate = Spine * K_Cam_Ca_on * CamT * Ca
73. Ca binding to camT site C : CamT + Ca => CamT_Ca1_C
   rate = Spine * K_Cam_Ca_on * CamT * Ca
74. Ca binding to camT site D : CamT + Ca => CamT_Ca1_D
   rate = Spine * K_Cam_Ca_on * CamT * Ca
75. Ca dissociating from camT_ca1_A site A : CamT_Ca1_A => CamT + Ca
   rate = Spine * K_CamT_Ca_A_off * CamT_Ca1_A
76. Ca dissociating from camT_ca1_B site B : CamT_Ca1_B => CamT + Ca
   rate = Spine * K_CamT_Ca_B_off * CamT_Ca1_B
77. Ca dissociating from camT_ca1_C site C : CamT_Ca1_C => CamT + Ca
   rate = Spine * K_CamT_Ca_C_off * CamT_Ca1_C
78. Ca dissociating from camT_ca1_D site D : CamT_Ca1_D => CamT + Ca
   rate = Spine * K_CamT_Ca_D_off * CamT_Ca1_D
79. Ca binding to camT_ca1_A site B: CamT_Ca1_A + Ca => CamT_Ca2_AB
   rate = Spine * K_Cam_Ca_on * CamT_Ca1_A * Ca
80. Ca binding to camT_ca1_A site C : CamT_Ca1_A + Ca => CamT_Ca2_AC
   rate = Spine * K_Cam_Ca_on * CamT_Ca1_A * Ca
81. Ca binding to camT_ca1_A site D : CamT_Ca1_A + Ca => CamT_Ca2_AD
   rate = Spine * K_Cam_Ca_on * CamT_Ca1_A * Ca
82. Ca binding to camT_ca1_B site A : CamT_Ca1_B + Ca => CamT_Ca2_AB
   rate = Spine * K_Cam_Ca_on * CamT_Ca1_B * Ca
83. Ca binding to camT_ca1_B site C : CamT_Ca1_B + Ca => CamT_Ca2_BC
   rate = Spine * K_Cam_Ca_on * CamT_Ca1_B * Ca
84. Ca binding to camT_ca1_B site D : CamT_Ca1_B + Ca => CamT_Ca2_BD
   rate = Spine * K_Cam_Ca_on * CamT_Ca1_B * Ca
85. Ca binding to camT_ca1_C site A : CamT_Ca1_C + Ca => CamT_Ca2_AC
   rate = Spine * K_Cam_Ca_on * CamT_Ca1_C * Ca
86. Ca binding to camT_ca1_C site B : CamT_Ca1_C + Ca => CamT_Ca2_BC
   rate = Spine * K_Cam_Ca_on * CamT_Ca1_C * Ca
87. Ca binding to CamT_ca1_C site D : CamT_Ca1_C + Ca => CamT_Ca2_CD
   rate = Spine * K_Cam_Ca_on * CamT_Ca1_C * Ca
88. Ca binding to CamT_ca1_D site A : CamT_Ca1_D + Ca => CamT_Ca2_AD
   rate = Spine * K_Cam_Ca_on * CamT_Ca1_D * Ca
89. Ca binding to CamT_ca1_D site B : CamT_Ca1_D + Ca => CamT_Ca2_BD
   rate = Spine * K_Cam_Ca_on * CamT_Ca1_D * Ca
90. Ca binding to CamT_ca1_D site C : CamT_Ca1_D + Ca => CamT_Ca2_CD
   rate = Spine * K_Cam_Ca_on * CamT_Ca1_D * Ca
91. Ca dissociating from CamT_ca2_AB site A : CamT_Ca2_AB => CamT_Ca1_B + Ca
   rate = Spine * K_CamT_Ca_A_off * CamT_Ca2_AB
92. Ca dissociating from CamT_ca2_AB site B : CamT_Ca2_AB => CamT_Ca1_A + Ca
   rate = Spine * K_CamT_Ca_B_off * CamT_Ca2_AB
93. Ca dissociating from CamT_ca2_AC site A : CamT_Ca2_AC => CamT_Ca1_C + Ca
   rate = Spine * K_CamT_Ca_A_off * CamT_Ca2_AC
94. Ca dissociating from CamT_ca2_AC site C : CamT_Ca2_AC => CamT_Ca1_A + Ca
   rate = Spine * K_CamT_Ca_C_off * CamT_Ca2_AC
95. Ca dissociating from CamT_ca2_AD site A : CamT_Ca2_AD => CamT_Ca1_D + Ca
   rate = Spine * K_CamT_Ca_A_off * CamT_Ca2_AD
96. Ca dissociating from CamT_ca2_AD site D : CamT_Ca2_AD => CamT_Ca1_A + Ca
   rate = Spine * K_CamT_Ca_D_off * CamT_Ca2_AD
97. Ca dissociating from CamT_ca2_BC site B : CamT_Ca2_BC => CamT_Ca1_C + Ca
   rate = Spine * K_CamT_Ca_B_off * CamT_Ca2_BC
98. Ca dissociating from CamT_ca2_BC site C : CamT_Ca2_BC => CamT_Ca1_B + Ca
   rate = Spine * K_CamT_Ca_C_off * CamT_Ca2_BC
99. Ca dissociating from CamT_ca2_BD site B : CamT_Ca2_BD => CamT_Ca1_D + Ca
   rate = Spine * K_CamT_Ca_B_off * CamT_Ca2_BD
100. Ca dissociating from CamT_ca2_BD site D : CamT_Ca2_BD => CamT_Ca1_B + Ca
   rate = Spine * K_CamT_Ca_D_off * CamT_Ca2_BD
101. Ca dissociating from CamT_ca2_CD site C : CamT_Ca2_CD => CamT_Ca1_D + Ca
   rate = Spine * K_CamT_Ca_C_off * CamT_Ca2_CD
102. Ca dissociating from CamT_ca2_CD site D : CamT_Ca2_CD => CamT_Ca1_C + Ca
   rate = Spine * K_CamT_Ca_D_off * CamT_Ca2_CD
103. Ca binding to CamT_ca2_AB site C : CamT_Ca2_AB + Ca => CamT_Ca3_ABC
   rate = Spine * K_Cam_Ca_on * CamT_Ca2_AB * Ca
104. Ca binding to CamT_ca2_AB site D : CamT_Ca2_AB + Ca => CamT_Ca3_ABD
   rate = Spine * K_Cam_Ca_on * CamT_Ca2_AB * Ca
105. Ca binding to CamT_ca2_AC site B : CamT_Ca2_AC + Ca => CamT_Ca3_ABC
   rate = Spine * K_Cam_Ca_on * CamT_Ca2_AC * Ca
106. Ca binding to CamT_ca2_AC site D : CamT_Ca2_AC + Ca => CamT_Ca3_ACD
   rate = Spine * K_Cam_Ca_on * CamT_Ca2_AC * Ca
107. Ca binding to CamT_Ca2_AD site B : CamT_Ca2_AD + Ca => CamT_Ca3_ABD
   rate = Spine * K_Cam_Ca_on * CamT_Ca2_AD * Ca
108. Ca binding to CamT_Ca2_AD site C : CamT_Ca2_AD + Ca => CamT_Ca3_ACD
   rate = Spine * K_Cam_Ca_on * CamT_Ca2_AD * Ca
109. Ca binding to CamT_Ca2_BC site A : CamT_Ca2_BC + Ca => CamT_Ca3_ABC
   rate = Spine * K_Cam_Ca_on * CamT_Ca2_BC * Ca
110. Ca binding to CamT_Ca2_BC site D : CamT_Ca2_BC + Ca => CamT_Ca3_BCD
   rate = Spine * K_Cam_Ca_on * CamT_Ca2_BC * Ca
111. Ca binding to CamT_Ca2_BD site A : CamT_Ca2_BD + Ca => CamT_Ca3_ABD
   rate = Spine * K_Cam_Ca_on * CamT_Ca2_BD * Ca
112. Ca binding to CamT_Ca2_BD site C : CamT_Ca2_BD + Ca => CamT_Ca3_BCD
   rate = Spine * K_Cam_Ca_on * CamT_Ca2_BD * Ca
113. Ca binding to CamT_Ca2_CD site A : CamT_Ca2_CD + Ca => CamT_Ca3_ACD
   rate = Spine * K_Cam_Ca_on * CamT_Ca2_CD * Ca
114. Ca binding to CamT_Ca2_CD site B : CamT_Ca2_CD + Ca => CamT_Ca3_BCD
   rate = Spine * K_Cam_Ca_on * CamT_Ca2_CD * Ca
115. Ca dissociating from CamT_Ca3_ABC site B : CamT_Ca3_ABC => CamT_Ca2_AC + Ca
   rate = Spine * K_CamT_Ca_B_off * CamT_Ca3_ABC
116. Ca dissociating from CamT_Ca3_ABC site A : CamT_Ca3_ABC => CamT_Ca2_BC + Ca
   rate = Spine * K_CamT_Ca_A_off * CamT_Ca3_ABC
117. Ca dissociating from CamT_Ca3_ABD site D : CamT_Ca3_ABD => CamT_Ca2_AB + Ca
   rate = Spine * K_CamT_Ca_D_off * CamT_Ca3_ABD
118. Ca dissociating from CamT_Ca3_ABD site B : CamT_Ca3_ABD => CamT_Ca2_AD + Ca
   rate = Spine * K_CamT_Ca_B_off * CamT_Ca3_ABD
119. Ca dissociating from CamT_Ca3_ABD site A : CamT_Ca3_ABD => CamT_Ca2_BD + Ca
   rate = Spine * K_CamT_Ca_A_off * CamT_Ca3_ABD
120. Ca dissociating from CamT_Ca3_ACD site D : CamT_Ca3_ACD => CamT_Ca2_AC + Ca
   rate = Spine * K_CamT_Ca_D_off * CamT_Ca3_ACD
121. Ca dissociating from CamT_Ca3_ACD site C : CamT_Ca3_ACD => CamT_Ca2_AD + Ca
   rate = Spine * K_CamT_Ca_C_off * CamT_Ca3_ACD
122. Ca dissociating from CamT_Ca3_ACD site A : CamT_Ca3_ACD => CamT_Ca2_CD + Ca
   rate = Spine * K_CamT_Ca_A_off * CamT_Ca3_ACD
123. Ca dissociating from CamT_Ca3_BCD site D : CamT_Ca3_BCD => CamT_Ca2_BC + Ca
   rate = Spine * K_CamT_Ca_D_off * CamT_Ca3_BCD
124. Ca dissociating from CamT_Ca3_BCD site C : CamT_Ca3_BCD => CamT_Ca2_BD + Ca
   rate = Spine * K_CamT_Ca_C_off * CamT_Ca3_BCD
125. Ca dissociating from CamT_Ca3_BCD site B : CamT_Ca3_BCD => CamT_Ca2_CD + Ca
   rate = Spine * K_CamT_Ca_B_off * CamT_Ca3_BCD
126. Ca binding to CamT_Ca3_ABC site D : CamT_Ca3_ABC + Ca => CamT_Ca4_ABCD
   rate = Spine * K_Cam_Ca_on * CamT_Ca3_ABC * Ca
127. Ca binding to CamT_Ca3_ABD site C : CamT_Ca3_ABD + Ca => CamT_Ca4_ABCD
   rate = Spine * K_Cam_Ca_on * CamT_Ca3_ABD * Ca
128. Ca binding to CamT_Ca3_ACD site B : CamT_Ca3_ACD + Ca => CamT_Ca4_ABCD
   rate = Spine * K_Cam_Ca_on * CamT_Ca3_ACD * Ca
129. Ca binding to CamT_Ca3_BCD site A : CamT_Ca3_BCD + Ca => CamT_Ca4_ABCD
   rate = Spine * K_Cam_Ca_on * CamT_Ca3_BCD * Ca
130. Ca dissociating from CamT_Ca4_ABCD site D : CamT_Ca4_ABCD => CamT_Ca3_ABC + Ca
   rate = Spine * K_CamT_Ca_D_off * CamT_Ca4_ABCD
131. Ca dissociating from CamT_Ca4_ABCD site C : CamT_Ca4_ABCD => CamT_Ca3_ABD + Ca
   rate = Spine * K_CamT_Ca_C_off * CamT_Ca4_ABCD
132. Ca dissociating from CamT_Ca4_ABCD site B : CamT_Ca4_ABCD => CamT_Ca3_ACD + Ca
   rate = Spine * K_CamT_Ca_B_off * CamT_Ca4_ABCD
133. Ca dissociating from CamT_Ca4_ABCD site A : CamT_Ca4_ABCD => CamT_Ca3_BCD + Ca
   rate = Spine * K_CamT_Ca_A_off * CamT_Ca4_ABCD
134. Transition CamR to CamT : CamR => CamT
   rate = Spine * K_CamR_T * CamR
135. Transition CamT to CamR : CamT => CamR
   rate = Spine * K_CamT_R * CamT
136. Transition CamR_Ca1_A to CamT_Ca1_A : CamR_Ca1_A => CamT_Ca1_A
   rate = Spine * K_CamR_to_T_Ca1 * CamR_Ca1_A
137. Transition CamR_Ca1_B to CamT_Ca1_B : CamR_Ca1_B => CamT_Ca1_B
   rate = Spine * K_CamR_to_T_Ca1 * CamR_Ca1_B
138. Transition CamR_Ca1_C to CamT_Ca1_C : CamR_Ca1_C => CamT_Ca1_C
   rate = Spine * K_CamR_to_T_Ca1 * CamR_Ca1_C
139. Transition CamR_Ca1_D to CamT_Ca1_D : CamR_Ca1_D => CamT_Ca1_D
   rate = Spine * K_CamR_to_T_Ca1 * CamR_Ca1_D
140. Transition CamT_Ca1_A to CamR_Ca1_A : CamT_Ca1_A => CamR_Ca1_A
   rate = Spine * K_CamT_to_R_Ca1 * CamT_Ca1_A
141. Transition CamT_Ca1_B to CamR_Ca1_B : CamT_Ca1_B => CamR_Ca1_B
   rate = Spine * K_CamT_to_R_Ca1 * CamT_Ca1_B
142. Transition CamT_Ca1_C to CamR_Ca1_C : CamT_Ca1_C => CamR_Ca1_C
   rate = Spine * K_CamT_to_R_Ca1 * CamT_Ca1_C
143. Transition CamT_Ca1_D to CamR_Ca1_D : CamT_Ca1_D => CamR_Ca1_D
   rate = Spine * K_CamT_to_R_Ca1 * CamT_Ca1_D
144. Transition CamR_Ca2_AB to CamT_Ca2_AB : CamR_Ca2_AB => CamT_Ca2_AB
   rate = Spine * K_CamR_to_T_Ca2 * CamR_Ca2_AB
145. Transition CamR_Ca2_AC to CamT_Ca2_AC : CamR_Ca2_AC => CamT_Ca2_AC
   rate = Spine * K_CamR_to_T_Ca2 * CamR_Ca2_AC
146. Transition CamR_Ca2_AD to CamT_Ca2_AD : CamR_Ca2_AD => CamT_Ca2_AD
   rate = Spine * K_CamR_to_T_Ca2 * CamR_Ca2_AD
147. Transition CamR_Ca2_BC to CamT_Ca2_BC : CamR_Ca2_BC => CamT_Ca2_BC
   rate = Spine * K_CamR_to_T_Ca2 * CamR_Ca2_BC
148. Transition CamR_Ca2_BD to CamT_Ca2_BD : CamR_Ca2_BD => CamT_Ca2_BD
   rate = Spine * K_CamR_to_T_Ca2 * CamR_Ca2_BD
149. Transition CamR_Ca2_CD to CamT_Ca2_CD : CamR_Ca2_CD => CamT_Ca2_CD
   rate = Spine * K_CamR_to_T_Ca2 * CamR_Ca2_CD
150. Transition CamT_Ca2_AB to CamR_Ca2_AB : CamT_Ca2_AB => CamR_Ca2_AB
   rate = Spine * K_CamT_to_R_Ca2 * CamT_Ca2_AB
151. Transition CamT_Ca2_AC to CamR_Ca2_AC : CamT_Ca2_AC => CamR_Ca2_AC
   rate = Spine * K_CamT_to_R_Ca2 * CamT_Ca2_AC
152. Transition CamT_Ca2_AD to CamR_Ca2_AD : CamT_Ca2_AD => CamR_Ca2_AD
   rate = Spine * K_CamT_to_R_Ca2 * CamT_Ca2_AD
153. Transition CamT_Ca2_BC to CamR_Ca2_BC : CamT_Ca2_BC => CamR_Ca2_BC
   rate = Spine * K_CamT_to_R_Ca2 * CamT_Ca2_BC
154. Transition CamT_Ca2_BD to CamR_Ca2_BD : CamT_Ca2_BD => CamR_Ca2_BD
   rate = Spine * K_CamT_to_R_Ca2 * CamT_Ca2_BD
155. Transition CamT_Ca2_CD to CamR_Ca2_CD : CamT_Ca2_CD => CamR_Ca2_CD
   rate = Spine * K_CamT_to_R_Ca2 * CamT_Ca2_CD
156. Transition CamR_Ca3_ABC to CamT_Ca3_ABC : CamR_Ca3_ABC => CamT_Ca3_ABC
   rate = Spine * K_CamR_to_T_Ca3 * CamR_Ca3_ABC
157. Transition CamR_Ca3_ABD to CamT_Ca3_ABD : CamR_Ca3_ABD => CamT_Ca3_ABD
   rate = Spine * K_CamR_to_T_Ca3 * CamR_Ca3_ABD
158. Transition CamR_Ca3_ACD to CamT_Ca3_ACD : CamR_Ca3_ACD => CamT_Ca3_ACD
   rate = Spine * K_CamR_to_T_Ca3 * CamR_Ca3_ACD
159. Transition CamR_Ca3_BCD to CamT_Ca3_BCD : CamR_Ca3_BCD => CamT_Ca3_BCD
   rate = Spine * K_CamR_to_T_Ca3 * CamR_Ca3_BCD

This is Li2012 Calcium mediated synaptic plasticity (BioModels BIOMD0000000628).

Organism: Mammalia
Publication: PMID 22962589
Annotated as: KEGG ko04720, Reactome REACT_9053.2, GO:1900271, GO:1900452, GO:0048167

Li2012 Calcium mediated synaptic plasticity
This model is an extension of BIOMD0000000183.
This model is described in the article:
Calcium input frequency, duration and amplitude differentially modulate the relative activation of calcineurin and CaMKII.
Li L, Stefan MI, Le Novère N.
PLoS ONE 2012; 7(9): e43810
Abstract:
NMDA receptor dependent long-term potentiation (LTP) and long-term depression (LTD) are two prominent forms of synaptic plasticity, both of which are triggered by post-synaptic calcium elevation. To understand how calcium selectively stimulates two opposing processes, we developed a detailed computational model and performed simulations with different calcium input frequencies, amplitudes, and durations. We show that with a total amount of calcium ions kept constant, high frequencies of calcium pulses stimulate calmodulin more efficiently. Calcium input activates both calcineurin and Ca(2+)/calmodulin-dependent protein kinase II (CaMKII) at all frequencies, but increased frequencies shift the relative activation from calcineurin to CaMKII. Irrespective of amplitude and duration of the inputs, the total amount of calcium ions injected adjusts the sensitivity of the system to calcium input frequencies. At a given frequency, the quantity of CaMKII activated is proportional to the total amount of calcium. Thus, an input of a small amount of calcium at high frequencies can induce the same activation of CaMKII as a larger amount, at lower frequencies. Finally, the extent of activation of CaMKII signals with high calcium frequency is further controlled by other factors, including the availability of calmodulin, and by the potency of phosphatase inhibitors. (part 1 of 4)